Migrenin (JP18)
KEGG drug D01706
Also called: Migrenin (TN)

[Properties]
Formula: C8H10N4O2. C6H8O7. C11H12N2O
Exact mass: 574.2023
Mol weight: 574.54
Component: Antipyrine, Anhydrous caffeine, Anhydrous citric acid

[Efficacy]
Analgesic, Antipyretic

[Interactions]
DDI search

[Class]
Anti-inflammatory
DG01504  Nonsteroidal anti-inflammatory drug (NSAID)
DG01947  Anti-inflammatory drug, pyrazolone

[Classification]
Drug groups > Anti-inflammatory > DG01504  Nonsteroidal anti-inflammatory drug (NSAID) > DG01947  Anti-inflammatory drug, pyrazolone
Drugs listed in the Japanese Pharmacopoeia > Chemicals

[Comment]
Pyrazolone derivative
Antipyrine : Anhydrous caffeine : Anhydrous citric acid = 90:9:1

[Cross-references]
CAS: 8066-49-7
PubChem: 7848769
ChEBI: 31848
LigandBox: D01706
